Diethylnitrosamine
organism not stated, Comparative Toxicogenomics Database, MeSH D004052

Diethylnitrosamine binds to protein:
- CHRNA7 (PMID 17459420)

Interactions in context:
- TGFA affects the susceptibility to Diethylnitrosamine (PMID 7923571)
